SERPING1: innate immunity interactions
Curated in InnateDB. Organism: Homo sapiens.

C1S physically interacts with SERPING1 (physical interaction). comigration in sds page, PMID 17488724
LGALS9 interacts with SERPING1 (physical association). pull down, serum, PMID 18263896
SELP interacts with SERPING1 (physical association). affinity chromatography technology, PMID 14568956; coimmunoprecipitation, PMID 14568956
SERPING1 interacts with SELE (physical association). affinity chromatography technology, PMID 14568956; coimmunoprecipitation, PMID 14568956